MNXR133204: feruloyl esterase

Reaction: caffeic acid (MNXM1370996) + methanol (MNXM729799) = methyl (E)-caffeate (MNXM61748) + H2O (WATER)
Mass and charge balanced.
EC numbers: 3.1.1.73 (feruloyl esterase)

The same reaction in each source database:
- SABIO-RK 7118: H2O + Methyl caffeate = Methanol + Caffeate
